MNXR167803: reaction in the MetaNetX namespace

Reaction: H(+) + ADP + 1,2-di(9Z,12Z)-octadecadienoyl-sn-glycero-3-phospho-1D-myo-inositol 5-phosphate = ATP + 1,2-di-(9Z,12Z)-octadecadienoyl-sn-glycero-3-phospho-1D-myo-inositol
Mass and charge balanced.

The same reaction in each source database:
- Rhea 40387: 1,2-di-(9Z,12Z)-octadecadienoyl-sn-glycero-3-phospho-1D-myo-inositol + ATP = 1,2-di(9Z,12Z)-octadecadienoyl-sn-glycero-3-phospho-1D-myo-inositol 5-phosphate + ADP + H(+)
